Relations of Homo sapiens GLYAT in HumanCyc, through Pathway Commons
These relations were computed from reaction records, so a cited paper may support only one of the underlying steps.

GLYAT catalyses a step that follows the step catalysed by AGXT [PMID 6783036]; AGXT2 [PMID 657530, 931988, 2158891, 3705620, 3707752, 7802672 and 7 more]; ANPEP; CNDP2 [PMID 19346245]; DPEP1 [PMID 6293969]; DPEP2 [PMID 12738806]; PIPOX [PMID 657530, 3707752, 10079066, 10444331, 10642506, 10903396 and 1 more]; SHMT1 [PMID 627563, 8505317]; SHMT2 [PMID 627563, 657530, 3707752, 8505317, 8611185, 8999870 and 4 more]; SLC36A1 [PMID 12809675]; SLC38A5; SLC6A18 [PMID 19478081]; SLC6A5; SLC6A9.
GLYAT catalyses a step that precedes the step catalysed by AACS; ABHD14B [PMID 31478652]; ACAA1 [PMID 6766863, 11330072]; ACAA2 [PMID 657530, 3707752, 7649996, 7775433, 7923814, 9469587 and 14 more]; ACAT1 [PMID 657530, 676035, 931988, 3705620, 3707752, 3709573 and 6 more]; ACAT2 [PMID 15733928]; ACLY [PMID 22718913]; ACSBG1; ACSBG2; ACSF3 [PMID 931988, 3705620, 7802672, 15469937, 17762044, 21846720]; ACSL1 [PMID 657530, 3707752, 9784915, 10079066, 10479480, 10548543 and 4 more]; ACSL3 [PMID 657530, 3707752, 9784915, 10079066, 10479480, 10675551 and 3 more]; ACSL6 [PMID 15655248]; ACSM1 [PMID 657530, 931988, 3297476, 3705620, 3707752, 7802672 and 6 more]; ACSM3; ACSM4 [PMID 931988, 3705620, 5862532, 7802672, 10434065, 12616642]; ACSM5 [PMID 931988, 3705620, 5862532, 7802672, 10434065, 12616642]; ACSM6; ACSS1 [PMID 657530, 931988, 3705620, 3707752, 4326157, 7802672 and 6 more]; ACSS2 [PMID 10843999]; ACSS3 [PMID 931988, 3705620, 7802672, 16788062, 17762044]; ALDH1B1; ALDH3A1; ALDH3B1; ALDH3B2.
GLYAT catalyses a step that precedes the step catalysed by ALDH6A1 [PMID 657530, 931988, 1527093, 3705620, 3707752, 6418146 and 5 more]; BCKDHA [PMID 657530, 931988, 1429740, 2188967, 2365818, 2914958 and 12 more]; BCKDHB [PMID 657530, 931988, 1429740, 2188967, 2365818, 2699399 and 14 more]; CPT1A [PMID 9691089]; CPT1B [PMID 9344464]; CPT1C; CPT2 [PMID 657530, 931988, 1528846, 1988962, 3705620, 3707752 and 6 more]; DBT [PMID 657530, 931988, 1429740, 2188967, 2365818, 2914958 and 12 more]; DHTKD1 [PMID 931988, 2188967, 3705620, 7802672, 9727038, 11752427 and 2 more]; DLD [PMID 657530, 931988, 1429740, 1542694, 2188967, 2365818 and 24 more]; HADHB [PMID 657530, 931988, 1550553, 3705620, 3707752, 7639525 and 18 more]; SCP2 [PMID 657530, 3707752, 10079066, 10706581, 10903396, 11406611]; SLC27A2 [PMID 10198260, 21683154]; SLC27A4 [PMID 15653672]; SLC27A5.
GLYAT controls consumption of acyl-CoA; glycine zwitterion [PMID 931988, 3705620, 7802672].
GLYAT controls production of N-acylglycine; coenzyme A(4-) [PMID 657530, 931988, 3705620, 3707752, 7802672, 10079066 and 2 more].